MNXR95683: L-alanine/L-cysteine Na-dependent exchange (Ala-L in)

Reaction: L-alanine (MNXM1105732) [side 1] + Na(+) (MNXM27) [side 1] + L-cysteine (MNXM738068) [side 2] = L-alanine (MNXM1105732) [side 2] + Na(+) (MNXM27) [side 2] + L-cysteine (MNXM738068) [side 1]
Mass and charge balanced. Transport between compartments.
Compounds:
- L-alanine (MNXM1105732; chebi:57972), C3H7NO2, charge 0, SMILES C[C@H]([NH3+])C(=O)[O-]
- Na(+) (MNXM27; chebi:29101), Na, charge 1, SMILES [Na+]
- L-cysteine (MNXM738068; chebi:35235), C3H7NO2S, charge 0, SMILES [NH3+][C@@H](CS)C(=O)[O-]

The same reaction in each source database:
- BiGG ALACYSNaEx (L-alanine/L-cysteine Na-dependent exchange (Ala-L in)): L-Alanine [cytosol] + Sodium [cytosol] + L-Cysteine [extracellular] = L-Cysteine [cytosol] + L-Alanine [extracellular] + Sodium [extracellular]
- VMH ALACYSNaEx: Sodium [extracellular] + L-alanine [extracellular] + L-cysteine [cytosol] => Sodium [cytosol] + L-alanine [cytosol] + L-cysteine [extracellular]
